NFKBIB: innate immunity interactions
Curated in InnateDB. Organism: Homo sapiens.

APP interacts with NFKBIB (physical association). protein array, PMID 21832049
CSNK2A1 physically interacts with NFKBIB (physical interaction). affinity chromatography technology, T cell, T-lymphocyte cell line, PMID 8887627; enzymatic study, PMID 8887627
Complex of 3 interactors (physical association). anti tag coimmunoprecipitation, fibroblast, kidney cell line, PMID 11470788
NFKBIB interacts with HIF1AN (physical association). anti tag coimmunoprecipitation, epithelial cell, embryonic kidney cell line, PMID 24145445
NFKBIB physically interacts with DNAJA3 (physical interaction). coimmunoprecipitation, kidney cell line, PMID 15601829; pull down, PMID 15601829
NFKBIB physically interacts with IKBKB (physical interaction). surface plasmon resonance, PMID 10320352; anti tag coimmunoprecipitation, fibroblast, kidney cell line, PMID 11470788; enzymatic study, PMID 9346485; unspecified method, PMID 9346485; enzymatic study, PMID 9689078
NFKBIB physically interacts with REL (physical interaction). coimmunoprecipitation, T cell, T-lymphocyte cell line, PMID 8887627; coimmunoprecipitation, monocyte, peripheral blood, PMID 9135156; coimmunoprecipitation, T cell, hybridoma cell line, PMID 16226509
NFKBIB physically interacts with RELA (physical interaction). chromatin immunoprecipitation assays, astrocyte, astrocytoma cell line, PMID 16792530; electrophoretic mobility supershift assay, astrocyte, astrocytoma cell line, PMID 16792530
PDE8A physically interacts with NFKBIB (physical interaction). anti tag coimmunoprecipitation, kidney cell line, PMID 15596729
RELA physically interacts with NFKBIB (physical interaction). coimmunoprecipitation, kidney cell line, PMID 14685242; coimmunoprecipitation, T cell, T-lymphocyte cell line, PMID 8887627; coimmunoprecipitation, T cell, T-lymphocyte cell line, PMID 9135156; coimmunoprecipitation, T cell, hybridoma cell line, PMID 16226509; pull down, PMID 8816457; pull down, PMID 12672800; coimmunoprecipitation, PMID 8816457; two hybrid, PMID 21988832